MNXR202041: reaction in the MetaNetX namespace

Reaction: UDP + pelargonidin 3-O-beta-D-galactoside betaine = UDP-alpha-D-galactose + pelargonidin
Mass and charge balanced.
Compounds:
- UDP (MNXM1102128; chebi:58223), C9H11N2O12P2, charge -3, SMILES O=C1C=CN([C@@H]2O[C@H](COP(=O)([O-])OP(=O)([O-])[O-])[C@@H](O)[C@H]2O)C(=O)N1
- pelargonidin 3-O-beta-D-galactoside betaine (MNXM53864; chebi:193099), C21H20O10, charge 0, SMILES [O-]C1=C2C=C(O[C@@H]3O[C@H](CO)[C@H](O)[C@H](O)[C@H]3O)C(C3=CC=C(O)C=C3)=[O+]C2=CC(O)=C1
- UDP-alpha-D-galactose (MNXM1104754; chebi:66914), C15H22N2O17P2, charge -2, SMILES O=C1C=CN([C@@H]2O[C@H](COP(=O)([O-])OP(=O)([O-])O[C@H]3O[C@H](CO)[C@H](O)[C@H](O)[C@H]3O)[C@@H](O)[C@H]2O)C(=O)N1
- pelargonidin (MNXM1369123; chebi:144777), C15H9O5, charge -1, SMILES [O-]C1=CC2=C([O-])C=C(O)C=C2[O+]=C1C1=CC=C(O)C=C1

The same reaction in each source database:
- Rhea 74123: pelargonidin + UDP-alpha-D-galactose = pelargonidin 3-O-beta-D-galactoside betaine + UDP
